Organism: Homo sapiens
Category: Metabolite Pathway / Metabolic

Description
Phosphatidylcholines (PC) are a class of phospholipids that incorporate a phosphocholine headgroup into a diacylglycerol backbone. They are the most abundant phospholipid in eukaryotic cell membranes and has both structural and signalling roles. In eukaryotes, there exist two phosphatidylcholine biosynthesis pathways: the Kennedy pathway and the methylation pathway. The Kennedy pathway begins with the direct phosphorylation of free choline into phosphocholine followed by conversion into CDP-choline and subsequently phosphatidylcholine. It is the major synthesis route in animals. The methylation pathway involves the 3 successive methylations of phosphatidylethanolamine to form phosphatidylcholine. The first reaction of the Kennedy pathway involves the cytosol-localized enzyme choline/ethanolamine kinase catalyzing the conversion of choline into phosphocholine. Second, choline-phosphate cytidylyltransferase, localized to the endoplasmic reticulum membrane, catalyzes the conversion of phosphocholine to CDP-choline. Last, choline/ethanolaminephosphotransferase catalyzes phosphatidylcholine biosynthesis from CDP-choline. It requires either magnesium or manganese ions as cofactors. A parallel Kennedy pathway forms phosphatidylethanolamine from ethanolamine - the only difference being a different enzyme, ethanolamine-phosphate cytidylyltransferase, catalyzing the second step. Phosphatidylethanolamine is also synthesized from phosphatidylserine in the mitochondrial membrane by phosphatidylserine decarboxylase. Phosphatidylethanolamine funnels into the methylation pathway in which phosphatidylethanolamine N-methyltransferase (PEMT) then catalyzes three sequential N-methylation steps to convert phosphatidylethanolamine to phosphatidylcholine. PEMT uses S-adenosyl-L-methionine as a methyl donor.

Proteins
Phosphatidylethanolamine N-methyltransferase (PEMT, Q9UBM1); Phosphatidylserine decarboxylase proenzyme (PISD, Q9UG56); Ethanolamine-phosphate cytidylyltransferase (PCYT2, Q99447); Choline/ethanolaminephosphotransferase 1 (CEPT1, Q9Y6K0); Choline kinase alpha (CHKA, P35790); Choline-phosphate cytidylyltransferase A (PCYT1A, P49585)

Metabolites
Adenosine diphosphate; Adenosine triphosphate; CDP-Choline; CDP-Ethanolamine; Carbon dioxide; Choline; Cytidine monophosphate; Cytidine triphosphate; DG(11D3/9D5/0:0); Ethanolamine; Hydrogen Ion; O-Phosphoethanolamine; PC(11D3/9D5); PE(11D3/9D5); PE-NMe(11D3/9D5); PE-NMe2(11D3/9D5); PS(11D3/9D5); Phosphorylcholine; Pyrophosphate; S-Adenosylhomocysteine; S-Adenosylmethionine

Steps
1. Ethanolamine + Adenosine triphosphate => Adenosine diphosphate + Hydrogen Ion + O-Phosphoethanolamine; catalysed by Choline kinase alpha (CHKA); EC 2.7.1.82
2. Cytidine triphosphate + O-Phosphoethanolamine => CDP-Ethanolamine + Pyrophosphate; catalysed by Ethanolamine-phosphate cytidylyltransferase (PCYT2); EC 2.7.7.14
3. CDP-Ethanolamine + DG(11D3/9D5/0:0) => Cytidine monophosphate + PE(11D3/9D5); catalysed by Choline/ethanolaminephosphotransferase 1 (CEPT1)
4. PE(11D3/9D5) + S-Adenosylmethionine => PE-NMe(11D3/9D5) + S-Adenosylhomocysteine; catalysed by Phosphatidylethanolamine N-methyltransferase (PEMT)
5. PE-NMe(11D3/9D5) + S-Adenosylmethionine => S-Adenosylhomocysteine + PE-NMe2(11D3/9D5); catalysed by Phosphatidylethanolamine N-methyltransferase (PEMT); EC 2.1.1.71
6. PE-NMe2(11D3/9D5) + S-Adenosylmethionine => S-Adenosylhomocysteine + PC(11D3/9D5); catalysed by Phosphatidylethanolamine N-methyltransferase (PEMT); EC 2.1.1.71
7. Choline + Adenosine triphosphate => Adenosine diphosphate + Phosphorylcholine; catalysed by Choline kinase alpha (CHKA)
8. Cytidine triphosphate + Phosphorylcholine => CDP-Choline + Pyrophosphate; catalysed by Choline-phosphate cytidylyltransferase A (PCYT1A); EC 2.7.7.15
9. DG(11D3/9D5/0:0) + CDP-Choline => Cytidine monophosphate + Hydrogen Ion + PC(11D3/9D5); catalysed by Choline/ethanolaminephosphotransferase 1 (CEPT1)
10. PS(11D3/9D5) => PE(11D3/9D5) + Carbon dioxide; catalysed by Phosphatidylserine decarboxylase proenzyme (PISD)

References
PMID 19915674, PMID 22791820, PMID 10893425, PMID 24387990, PMID 24387991, PMID 7918629, PMID 9083101, PMID 14702039

Pathway: Phosphatidylcholine Biosynthesis PC(11D3/9D5) (SMP0030245, PW031127)